ints11 (ZFIN:ZDB-GENE-050522-13)
Organism: Danio rerio
Type: Gene Ontology causal activity model

Annotated activities:
- ints11 acts causally upstream of or within regulation of RNA splicing [PMID 19605500]